PPEF2 (Homo sapiens): relations recorded in HumanCyc
The pairs below are inferred automatically from reactions and complexes. Any citations are for those, not for the pair itself.

PPEF2 catalyses a step that precedes the step catalysed by GALNT1 [PMID 7592619, 8690719]; GALNT10; GALNT11; GALNT12; GALNT13; GALNT14; GALNT15; GALNT16; GALNT17; GALNT18; GALNT2; GALNT3; GALNT4; GALNT5; GALNT6; GALNT7; GALNT8; GALNT9; GALNTL6; OGT [PMID 2137449]; SELENOO [PMID 30270044].